MNXR153578: flavodoxin:NADP+ oxidoreductase

Reaction: NADP(+) + Reduced flavodoxin = Oxidized flavodoxin + NADPH
Not balanced or not checked.
Compounds:
- NADP(+) (MNXM5; chebi:58349), C21H25N7O17P3, charge -3, SMILES NC(=O)C1=CC=C[N+]([C@@H]2O[C@H](COP(=O)([O-])OP(=O)([O-])OC[C@H]3O[C@@H](N4C=NC5=C4N=CN=C5N)[C@H](OP(=O)([O-])[O-])[C@@H]3O)[C@@H](O)[C@H]2O)=C1
- Reduced flavodoxin (MNXM727503; keggC:C02745)
- Oxidized flavodoxin (MNXM727219; keggC:C02869)
- NADPH (MNXM738702; chebi:57783), C21H26N7O17P3, charge -4, SMILES NC(=O)C1=CN([C@@H]2O[C@H](COP(=O)([O-])OP(=O)([O-])OC[C@H]3O[C@@H](N4C=NC5=C4N=CN=C5N)[C@H](OP(=O)([O-])[O-])[C@@H]3O)[C@@H](O)[C@H]2O)C=CC1
EC numbers: 1.19.1.1 (flavodoxin--NADP(+) reductase)

The same reaction in each source database:
- KEGG R11485 (flavodoxin:NADP+ oxidoreductase): Reduced flavodoxin + NADP+ <=> Oxidized flavodoxin + NADPH + H+
